MNXR186587: poly(ribitol-phosphate) beta-glucosyltransferase

Reaction: UDP + (2-Glc-Rib-ol)n-Rib-ol-P-Gro-P-ManNAc-GlcNAc-PP-undecaprenol = UDP-alpha-D-glucose + (Rib-ol-P)n-Rib-ol-P-Gro-P-ManNAc-GlcNAc-PP-undecaprenol
Not balanced or not checked.
Compounds:
- UDP (MNXM1102128; chebi:58223), C9H11N2O12P2, charge -3, SMILES O=C1C=CN([C@@H]2O[C@H](COP(=O)([O-])OP(=O)([O-])[O-])[C@@H](O)[C@H]2O)C(=O)N1
- (2-Glc-Rib-ol)n-Rib-ol-P-Gro-P-ManNAc-GlcNAc-PP-undecaprenol (MNXM163615; metacycM:CPD-19309), C85H141N2O33P4*, charge -4, SMILES [*]C[C@H](O)[C@H](O)[C@@H](COP(=O)([O-])OC[C@@H](O)COP(=O)([O-])O[C@H]1[C@H](O)[C@H](NC(C)=O)[C@H](OC2[C@@H](CO)O[C@H](OP(=O)([O-])OP(=O)([O-])OC/C=C(/C)CC/C=C(/C)CC/C=C(/C)CC/C=C(/C)CC/C=C(/C)CC/C=C(/C)CC/C=C(/C)CC/C=C(/C)CC/C=C(\C)CC/C=C(\C)CCC=C(C)C)[C@H](NC(C)=O)[C@H]2O)O[C@@H]1CO)O[C@@H]1O[C@H](CO)[C@@H](O)[C@H](O)[C@H]1O
- UDP-alpha-D-glucose (MNXM1364019; chebi:58885), C15H22N2O17P2, charge -2, SMILES O=C1C=CN([C@@H]2O[C@H](COP(=O)([O-])OP(=O)([O-])O[C@H]3O[C@H](CO)[C@@H](O)[C@H](O)[C@H]3O)[C@@H](O)[C@H]2O)C(=O)N1
- (Rib-ol-P)n-Rib-ol-P-Gro-P-ManNAc-GlcNAc-PP-undecaprenol (MNXM163998; metacycM:CPD-19308), C79H131N2O28P4*, charge -4, SMILES [*]C[C@H](O)[C@H](O)[C@H](O)COP(=O)([O-])OC[C@@H](O)COP(=O)([O-])O[C@H]1[C@H](O)[C@H](NC(C)=O)[C@H](OC2[C@@H](CO)O[C@H](OP(=O)([O-])OP(=O)([O-])OC/C=C(/C)CC/C=C(/C)CC/C=C(/C)CC/C=C(/C)CC/C=C(/C)CC/C=C(/C)CC/C=C(/C)CC/C=C(/C)CC/C=C(\C)CC/C=C(\C)CCC=C(C)C)[C@H](NC(C)=O)[C@H]2O)O[C@@H]1CO
EC numbers: 2.4.1.53 (poly(ribitol-phosphate) beta-glucosyltransferase)

The same reaction in each source database:
- ModelSEED rxn45930: UDP-glucose + CPD-19308 = UDP + CPD-19309
